Drug: Mangafodipir (INN)
KEGG drug D08262

[Properties]
Formula: C22H24N4O14P2. 6H. Mn
Exact mass: 691.0614
Mol weight: 691.38

[Efficacy]
Diagnostic aid (paramagnetic)

[Classification]
Anatomical Therapeutic Chemical (ATC) classification > V VARIOUS > V08 CONTRAST MEDIA > V08C MAGNETIC RESONANCE IMAGING CONTRAST MEDIA > V08CA Paramagnetic contrast media > V08CA05 Mangafodipir

[Comment]
MRI contrast agent
ATC code: V08CA05
Chemical structure group: DG01185

[Cross-references]
CAS: 155319-91-8
PubChem: 96024950
LigandBox: D08262
